EC 3.1.3.5: 5'-nucleotidase (BRENDA) (part 3 of 8)
Reaction: A 5'-ribonucleotide + H2O = a ribonucleoside + phosphate

Trifilo, M.; Page, T. NAPDD patients exhibit altered electrophoretic mobility of cytosolic 5' nucleotidase (2000), Adv. Exp. Med. Biol., 486, 87-90.
Organisms: Homo sapiens
Natural substrates and products: patients with nucleotidase-associated pervasive developmental disorder exhibit altered electrophoretic mobility of cytosolic 5'-nucleotidase
Substrates and products: 5'-AMP + H2O -> adenosine + phosphate (preferred substrate for cNI and eNs); 5'-IMP + H2O -> inosine + phosphate (preferred substrate for cNII)
Metals and ions: Mg2+ (activates cNI, cNII and eNs)
Activators (+): ADP (activates cNI and cNII); ATP (activates cNII, no effect on cNI)
Inhibitors (-): ADP (inhibits eNs); ATP (inhibits eNs, no effect on cNI); phosphate
Localisation: cytosol (cytosolic nucleotidases: cNI, cNII and eNs)
Source tissue: fibroblast
Names used: cNI; cNII; eNs

Sala-Newby, G.B.; Freeman, N.V.; Curto, M.A.; Newby, A.C. Metabolic and functional consequences of cytosolic 5'-nucleotidase-IA overexpression in neonatal rat cardiomyocytes (2003), Am. J. Physiol., 285, H991-998.
Organisms: Columba sp.
Cloning: overexpression of cN-IA in neonatal rat cardiomyocytes using an adenovirus. The overexpressed enzyme can be sufficiently active in cardiomyocytes to generate physiologically effective concentrations of adenosine at its receptors
Names used: cN-IA

Kocic, G.; Pavlovic, D.; Jevtovic, T.; Kocic, R.; Bojic, A.; Vlahovic, P.; Djordjevic, V.; Sokolovic, D.; Djindjic, B. Oxidative modification of rat liver 5'-nucleotidase: the mechanisms for protection and re-activation (2001), Arch. Physiol. Biochem., 109, 323-330.
Organisms: Rattus norvegicus
Inhibitors (-): Fe2+ (the enzyme is susceptible to Fe2+-ion catalyzed oxidative modification. Among the examined chelators it is only deferoxamine and Na-citrate that exert a fully protective and reactivating ability, among the antioxidants it is only GSH, among the metal cations it is only Mn2+)
Localisation: membrane (integral membrane enzyme)
Source tissue: liver

Fini, C.; Talamo, F.; Cherri, S.; Coli, M.; Floridi, A.; Ferrara, L.; Scaloni, A. Biochemical and mass spectrometric characterization of soluble ecto-5'-nucleotidase from bull seminal plasma (2003), Biochem. J., 372, 443-451.
Organisms: Bos taurus
Natural substrates and products: the soluble forms of enzyme in seminal plasma have a putative role in signalling interactions with spermatozoa following ejaculation and capacitations in the female reproductive tract
Substrates and products: 5'-AMP + H2O -> adenosine + phosphate; 5'-GMP + H2O -> guanosine + phosphate; 5'-IMP + H2O -> inosine + phosphate; dCMP + H2O -> deoxycytidine + phosphate; significant differences in substrate specificity between the isoforms are interpreted in terms of variable glycosylation causing steric hindrance of the substrate-binding site
Activators (+): alpha,beta-methylene-adenosine 5'-diphosphate (inhibits isoforms: 5'-NT-1, 5'-NT-2, 5'-NT-3, 5'-NT-4); ATP (inhibits isoforms: 5'-NT-1, 5'-NT-2, 5'-NT-3, 5'-NT-4)
KM: 0.03 mM for dCMP (isoenzyme 5'-NT-3); 0.04 mM for dCMP (isoenzyme 5'-NT-2); 0.05 mM for dCMP (isoenzyme 5'-NT-1); 0.06 mM for 5'-AMP (isoenzyme 5'-NT-2 and 5'-NT-4); 0.06 mM for 5'-IMP (isoenzyme 5'-NT-3); 0.06 mM for dCMP (isoenzyme 5'-NT-4); 0.07 mM for 5'-IMP (isoenzyme 5'-NT-2 and 5'-NT-4); 0.07 mM for 5'-GMP (isoenzyme 5'-NT-4); 0.09 mM for 5'-GMP (isoenzyme 5'-NT-2); 0.11 mM for 5'-AMP (isoenzyme 5'-NT-1 and 5'-NT-3); 0.15 mM for 5'-IMP (isoenzyme 5'-NT-1); 0.16 mM for 5'-GMP (isoenzyme 5'-NT-3); 0.22 mM for 5'-GMP (isoenzyme 5'-NT-1)
Specific activity: 300 µmol/min/mg
Localisation: membrane (glycosylphosphatidyl-inositol-anchored)
Source tissue: seminal plasma
Post-translational modification: glycoprotein (differential glycosylation, especially in the oligosaccharides linked to Asn403, an increase in sialylated glycans, together with a decrease in high-mannose structures is observed arising from 5'-NT-1 to 5'-NT-4)
Subunits: x * 66200, SDS-PAGE
Molecular weight: 66200 Da (x * 66200, SDS-PAGE)
pI: 6.1 (isoenzyme 5'-NT-4); 6.2 (isoenzyme 5'-NT-3); 6.3-6.8 (isoenzyme 5'-NT-2); 6.5 (isoenzyme 5'-NT-1)
Application: medicine (target for a number of therapeutic drugs since increased levels of the enzyme correlate with various disease states)
Names used: 5'-NT-1; 5'-NT-2; 5'-NT-3; 5'-NT-4; ecto-5'-NT; ecto-5'-nucleotidase

McMillen, L.; Beacham, I.R.; Burns, D.M. Cobalt activation of Escherichia coli 5'-nucleotidase is due to zinc ion displacement at only one of two metal-ion-binding sites (2003), Biochem. J., 372, 625-630.
Organisms: Escherichia coli
Metals and ions: Co2+ (activation is due to zinc ion displacement at only one of two metal-ion-binding sites, displacement occurs at the metal-ion bionding site consisting of the residues Asp84, Asn116, His217 and His252. Km for wild-type enzyme: 0.0925 mM)
Variants: D41N (specific activity of the mutant enzyme is 9.1% of the wild-type enzyme, activation by Co2+ is less than 2fold the level of activation of the wild-type enzyme); D84N (mutant enzyme exhibits 900fold decreased specific activity and increased level of activation by Co2+, 2700fold compared with approximately 40fold for the wild-type enzyme); E118Q (specific activity of the mutant enzyme is 6.1% of the wild-type enzyme, activation by Co2+ is 2.5fold the level of activation of the wild-type enzyme); H117N (specific activity of the mutant enzyme is 0.037% of the wild-type activity in presence of Co2+ and 0.042% of the wild-type activity in absence of Co2+); H217N (specific activity of the mutant enzyme is 0.23% of the wild-type enzyme. Activation by Co2+ is approximately 6fold the level of activation of the wild-type enzyme); H43N (specific activity of the mutant enzyme is 0.76% of the wild-type enzyme, activation by Co2+ is 4fold less than the activation of the wild-type enzyme)

Martinez-Martinez, A.; Munoz-Delgado, E.; Campoy, F.J.; Flores-Flores, C.; Rodriguez-Lopez, J.N.; Fini, C.; Vidal, C.J. The ecto-5'-nucleotidase subunits in dimers are not linked by disulfide bridges but by non-covalent bonds (2000), Biochim. Biophys. Acta, 1478, 300-308.
Organisms: Bos taurus
Source tissue: seminal plasma
Subunits: dimer (2 * 68000, the subunits in eNT dimers are not linked by disulfide bridges, but by non-covalent bonds. Dissociation precedes inactivation and unfolding, SDS-PAGE)
Molecular weight: 68000 Da (2 * 68000, the subunits in eNT dimers are not linked by disulfide bridges, but by non-covalent bonds. Dissociation precedes inactivation and unfolding, SDS-PAGE)
Names used: ecto-5'-nucleotidase; eNT

Kawashima, Y.; Nagasawa, T.; Ninomiya, H. Contribution of ecto-5'-nucleotidase to the inhibition of platelet aggregation by human endothelial cells (2000), Blood, 96, 2157-2162.
Organisms: Homo sapiens
Natural substrates and products: the enzyme contributes to function of endothelial cells by inhibiting platelet aggregation in cooperation with ATP diphosphohydrolase, which degrades ADP to AMP
Source tissue: umbilical vein endothelial cell line (the enzyme contributes to function of endothelial cells by inhibiting platelet aggregation in cooperation with ATP diphosphohydrolase, which degrades ADP to AMP)
Names used: ecto-5'-NT

Itoh, R.; Kimura, K. Occurrence of IMP-GMP 5'-nucleotidase in three fish species: a comparative study on Trachurus japonicus, Oncorhynchus masou masou and Triakis scyllium (2002), Comp. Biochem. Physiol. B, 132, 401-408.
Organisms: Oncorhynchus masou, Trachurus japonicus, Triakis scyllium
Protein: masou [Oncorhynchus masou]
Substrates and products: 3'-IMP + H2O -> inosine + phosphate (1% of the activity with 5'-IMP) [Oncorhynchus masou]; 5'-AMP + H2O -> adenosine + phosphate (36.3% of the activity with 5'-IMP) [Oncorhynchus masou]; 5'-CMP + H2O -> cytidine + phosphate (18.4% of the activity with 5'-IMP) [Oncorhynchus masou]; 5'-GMP + H2O -> guanosine + phosphate (97.6% of the activity with 5'-IMP) [Oncorhynchus masou]; 5'-IMP + H2O -> inosine + phosphate [Trachurus japonicus, Oncorhynchus masou, Triakis scyllium]; 5'-UMP + H2O -> uridine + phosphate (52.3% of the activity with 5'-IMP) [Oncorhynchus masou]; dIMP + H2O -> deoxyinosine + phosphate (103% of the activity with 5'-IMP) [Oncorhynchus masou]; dTMP + H2O -> thymidine + phosphate (7.5% of the activity with 5'-IMP) [Oncorhynchus masou]
KM: 0.41 mM for 5'-IMP (pH 6.5, 37°C) [Oncorhynchus masou]; 4.8 mM for 5'-AMP (pH 6.5, 37°C) [Oncorhynchus masou]
Source tissue: gill [Trachurus japonicus, Oncorhynchus masou, Triakis scyllium]; heart [Trachurus japonicus, Oncorhynchus masou, Triakis scyllium]; kidney [Trachurus japonicus, Oncorhynchus masou, Triakis scyllium]; liver (highest activity) [Trachurus japonicus, Oncorhynchus masou, Triakis scyllium]; red muscle (skeletal muscle) [Trachurus japonicus, Triakis scyllium]; spleen [Trachurus japonicus, Oncorhynchus masou, Triakis scyllium]; stomach [Trachurus japonicus, Oncorhynchus masou, Triakis scyllium]; white muscle (skeletal muscle, lowest activity) [Trachurus japonicus, Oncorhynchus masou, Triakis scyllium]
Names used: IMP-GMP 5'-nucleotidase [Trachurus japonicus, Oncorhynchus masou, Triakis scyllium]

Liyou, N.; Hamilton, S.; McKenna, R.; Elvin, C.; Willadsen, P. Localisation and functional studies on the 5'-nucleotidase of the cattle tick Boophilus microplus (2000), Exp. Appl. Acarol., 24, 235-246.
Organisms: Rhipicephalus microplus
Natural substrates and products: the enzyme plays a role on purine salvage pathways
Source tissue: malpighian tubule; ovary (surface of)

Johnson, S.; Pitcher, D. Distribution of ecto 5'-nucleotidase on Mycoplasma species associated with arthritis (2000), FEMS Microbiol. Lett., 192, 59-65.
Organisms: Mycoplasma arthritidis, Mycoplasma buccale, Mycoplasmopsis pulmonis, Mycoplasmopsis pulmonis NCTC 10139, Ureaplasma urealyticum, Mycoplasmopsis fermentans
Protein: strains: KL4, KL8, GIM, BRO, M106, incognitus, No.5 and No.29 [Mycoplasmopsis fermentans]
Substrates and products: 5'-AMP + H2O -> adenosine + phosphate [Ureaplasma urealyticum, Mycoplasmopsis fermentans, Mycoplasma arthritidis, Mycoplasmopsis pulmonis, Mycoplasma buccale, Mycoplasmopsis pulmonis NCTC 10139]
KM: 0.00063 mM for 5'-AMP (pH 8.5, 37°C) [Mycoplasmopsis pulmonis]; 0.001 mM for 5'-AMP (pH 8.0, 37°C) [Mycoplasma arthritidis]; 0.0018 mM for 5'-AMP (pH 8.5, 37°C, strain KL4) [Mycoplasmopsis fermentans]; 0.0022 mM for 5'-AMP (pH 8.5, 37°C, strain incognitus) [Mycoplasmopsis fermentans]; 0.0026 mM for 5'-AMP (pH 8.5, 37°C, strain KL8, strain BRO and strain M106) [Mycoplasmopsis fermentans]; 0.0041 mM for 5'-AMP (pH 8.5, 37°C, strain GIM) [Mycoplasmopsis fermentans]; 0.0042 mM for 5'-AMP (pH 8.5, 37°C, strain No.29) [Mycoplasmopsis fermentans]; 0.0104 mM for 5'-AMP (pH 8.5, 37°C, strain No.5) [Mycoplasmopsis fermentans]
Names used: ecto 5'-nucleotidase [Ureaplasma urealyticum, Mycoplasmopsis fermentans, Mycoplasma arthritidis, Mycoplasmopsis pulmonis, Mycoplasma buccale]

Zagursky, R.J.; Ooi, P.; Jones, K.F.; Fiske, M.J.; Smith, R.P.; Green, B.A. Identification of a Haemophilus influenzae 5'-nucleotidase protein: cloning of the nucA gene and immunogenicity and characterization of the NucA protein (2000), Infect. Immun., 68, 2525-2534.
Organisms: Haemophilus influenzae
Protein: NTHi strain P860295
Metals and ions: Mg2+ (3.0 mM, maximal stimulation); Mn2+ (3.0 mM, stimulation)
Inhibitors (-): Zn2+ (3.0 mM, 75% inhibition of recombinant enzyme, 20% inhibition of native enzyme)
Localisation: recombinant enzyme is localized in periplasm of Escherichia coli
Post-translational modification: enzyme is not a lipoprotein
Subunits: x * 63000, SDS-PAGE; x * 66200, calculation from nucleotide sequence
Molecular weight: 63000 Da (x * 63000, SDS-PAGE); 66200 Da (x * 66200, calculation from nucleotide sequence)
Cloning: expression in Escherichia coli, recombinant enzyme is localized in periplasm of Escherichia coli
Application: medicine (the enzyme is a potential subunit vaccine candidate against NTHi disease)

Ribeiro, J.M.C.; Rowton, E.D.; Charlab, R. The salivary 5'-nucleotidase/phosphodiesterase of the haematophagus sand fly,Lutzomyia longipalpis (2000), Insect Biochem. Mol. Biol., 30, 279-285.
Organisms: Lutzomyia longipalpis
Substrates and products: 5'-AMP + H2O -> adenosine + phosphate; 5'-nucleotidase and phosphodiesterase reside in the same molecule; products: (not stated)
Source tissue: salivary gland
Temperature Stability [°C]: 60 10 min, enzyme in homogenate is stable; 80 10 min, enzyme in homogenate is completely inactivated

Balz, D.; de Souza Wyse, A.T.; Morsch, V.M.; da Silva, A.C.; Vieira, V.L.; Morsch, A.L.; Schetinger, M.R. In vitro effects of L-arginine and guanidino compounds on NTPDase1 and 5'-nucleotidase activities from rat brain synaptosomes (2003), Int. J. Dev. Neurosci., 21, 75-82.
Organisms: Rattus norvegicus
Natural substrates and products: accumulation of Arg, N-acetylarginine, homoarginine and argininic acid do not alter 5'-nucleotidase activity
Source tissue: brain; brain cortex

Innes, D.; Beacham, I.R.; Burns, D.M. The role of the intracellular inhibitor of periplasmic UDP-sugar hydrolase (5'-nucleotidase) in Escherichia coli: cytoplasmic localisation of 5'-nucleotidase is conditionally lethal (2001), J. Basic Microbiol., 41, 329-337.
Organisms: Escherichia coli
Substrates and products: bifunctional enzyme with UDP-sugar hydrolase and 5'-nucleotidase activities
Inhibitors (-): Specific protein inhibitor (the periplasmic enzyme has a specific protein inhibitor located in the cytoplasm. The physiological role of the inhibitor is to protect the intracellular nucleotide pool from any cytoplasmic 5'-nucleotidase activity)
Localisation: periplasm
Names used: UshA

Hunsucker, S.A.; Spychala, J.; Mitchell, B.S. Human cytosolic 5'-nucleotidase I: characterization and role in nucleoside analog resistance (2001), J. Biol. Chem., 276, 10498-10504.
Organisms: Homo sapiens
Protein: NT5C1A (Q9BXI3)
Natural substrates and products: cN-I may play an important role in the regulation of physiological pyrimidine nucleotide pools and may also alter the therapeutic efficiacy of certain nucleoside analogs
Substrates and products: 2-chloro-2'-deoxyadenosine monophosphate + H2O -> 2-chloro-2'-deoxyadenosine + phosphate (39% of the activity with 5'-AMP); 5'-AMP + H2O -> adenosine + phosphate; 5'-CMP + H2O -> cytidine + phosphate (85% of the activity with 5'-AMP); 5'-dIMP + H2O -> deoxyinosine + phosphate (61% of the activity with 5'-AMP); 5'-GMP + H2O -> guanosine + phosphate (57% of the activity with 5'-AMP); 5'-IMP + H2O -> inosine + phosphate; 5'-TMP + H2O -> thymidine + phosphate (13% of the activity with 5'-AMP); 5'-UMP + H2O -> uridine + phosphate (78% of the activity with 5'-AMP); dAMP + H2O -> deoxyadenosine + phosphate (91% of the activity with 5'-AMP); dCMP + H2O -> deoxycytidine + phosphate (10% of the activity with 5'-AMP); dGMP + H2O -> deoxyguanosine + phosphate (75% of the activity with 5'-AMP); dIMP + H2O -> deoxyinosine + phosphate (84% of the activity with 5'-AMP); dUMP + H2O -> deoxyuridine + phosphate (7% of the activity with 5'-AMP); no dephosphorylation of araCMP and 2-fluoroadenine-9-beta-D-arabinofuranoside
Activators (+): ADP (required for full activity, of the recombinant human enzyme, allosteric activator); ATP (activates); GTP (serves as activitor, not as strong as ADP)
Inhibitors (-): 2-fluoroadenine-9-beta-D-arabinofuranoside (1 mM, 70% inhibition with 5 mM 5'-AMP as substrate); araCMP (1 mM, 25% inhibition with 5 mM 5'-AMP as substrate)
KM: 0.012 mM for dCMP (pH 7.0, 37°C, in presence of 1 mM ADP); 0.193 mM for dCMP (pH 7.0, 37°C, without ADP); 1.87 mM for 5'-AMP (pH 7.0, 37°C, in presence of 1 mM ADP); 2.47 mM for 5'-IMP (pH 7.0, 37°C, in presence of 1 mM ADP); 2.96 mM for 5'-AMP (pH 7.0, 37°C, without ADP); 12.11 mM for 5'-IMP (pH 7.0, 37°C, without ADP)
Specific activity: 14.4 µmol/min/mg
Localisation: cytosol
Source tissue: brain; heart (high activity); HEK-293 cell; JURKAT cell; kidney (low activity); pancreas; skeletal muscle (high activity); testis (low activity); uterus (low activity)
Subunits: x * 47700, calculation from nucleotide sequence
Molecular weight: 47700 Da (x * 47700, calculation from nucleotide sequence)
Cloning: expression in Sf9 insect cells
Names used: 5'-nucleotidase I

Allegrini, S.; Scaloni, A.; Ferrara, L.; Pesi, R.; Pinna, P.; Sgarrella, F.; Camici, M.; Eriksson, S.; Tozzi, M.G. Bovine cytosolic 5'-nucleotidase acts through the formation of an aspartate 52-phosphoenzyme intermediate (2001), J. Biol. Chem., 276, 33526-33532.
Organisms: Bos taurus
Substrates and products: the enzyme acts through the formation of a phosphoenzyme intermediate, essential role of Asp52 in the catalytic machinery, Asp54 assists in the formation of the acyl phosphate species
Inhibitors (-): Woodward's reagent K
Localisation: cytosol
Variants: 42DELTAN (inactive mutant enzyme); D52A (inactive mutant enzyme); D52E (inactive mutant enzyme); D54A (inactive mutant enzyme); D54E (inactive mutant enzyme)
Names used: cN-II; cytosolic 5'-nucleotidase/phosphotransferase

Picher, M.; Burch, L.H.; Hirsh, A.J.; Spychala, J.; Boucher, R.C. Ecto 5'-nucleotidase and nonspecific alkaline phosphatase. Two-AMP-hydrolyzing ectoenzymes with distinct roles in human airways (2003), J. Biol. Chem., 278, 13468-13479.
Organisms: Homo sapiens
Natural substrates and products: major role in regulation of adenosine concentrations on airway surfaces
Inhibitors (-): concanavalin A
Source tissue: epithelial cell (bronchial epithelium, mucosal and serosal epithelial surface)
Names used: ecto 5'-NT

Knofel, T.; Strater, N. Mechanism of hydrolysis of phosphate esters by the dimetal center of 5'-nucleotidase based on crystal structures (2001), J. Mol. Biol., 309, 239-254.
Organisms: Escherichia coli
Protein: ushA (P07024)
Crystal structure: four different crystal forms: analysis of the structure of ATP bound to the enzyme in crystal form I, which contains one molecule in the asymmetric unit, the structure of an enzyme/adenosine/phosphate complex in crystal form III, which contains two independent molecules and the structure of alpha,beta-methylene-ADP in complex with the enzyme in crystal form IV, containing four complexes in the asymmetric unit

Knöfel, T.; Sträter, N. E. coli 5'-nucleotidase undergoes a hinge-bending domain rotation resembling a ball-and-socket motion (2001), J. Mol. Biol., 309, 255-266.
Organisms: Escherichia coli

Garcia-Ayllon, M.S.; Campoy, F.J.; Vidal, C.J.; Munoz-Delgado, E. Identification of inactive ecto-5'-nucleotidase in normal mouse muscle and its increased activity in dystrophic Lama2dy mice (2001), J. Neurosci. Res., 66, 656-665.
Organisms: Mus musculus
Substrates and products: 5'-AMP + H2O -> adenosine + phosphate
Inhibitors (-): ADP (competitive); Ap[CH2]p (mixed competitive inhibitor); ATP (competitive); concanavalin A (partial non-competitive)
Ki: 0.000022 mM for concanavalin A (pH 7.4, 37°C, enzyme from normal muscle); 0.000035 mM for Con A (pH 7.4, 37°C, enzyme from dystrophic muscle); 0.00036 mM for Ap[CH2]p (pH 7.4, 37°C, enzyme from normal muscle); 0.00045 mM for Ap[CH2]p (pH 7.4, 37°C, enzyme from dystrophic muscle); 0.0075 mM for ADP (pH 7.4, 37°C, enzyme from normal muscle); 0.0098 mM for ADP (pH 7.4, 37°C, enzyme from dystrophic muscle); 0.0138 mM for ATP (pH 7.4, 37°C, enzyme from dystrophic muscle); 0.0155 mM for ATP (pH 7.4, 37°C, enzyme from normal muscle)
KM: 0.0119 mM for 5'-AMP (pH 7.4, 37°C, enzyme from dystrophic muscle); 0.0121 mM for 5'-AMP (pH 7.4, 37°C, enzyme from normal muscle)
Source tissue: muscle (activity in dystrophic muscle is 3 to 4fold that in normal muscle. The higher activity may result from misregulation in the synthesis of active and inactive ecto-5'-nucleotidase species or from conversion of inactive into active components)
Subunits: dimer (the active and the inactive enzyme species occur as amphiphilic dimers)
Names used: ecto-5'-nucleotidase; eNT

Ubeidat, M.; Eristi, C.M.; Rutherford, C.L. Expression pattern of 5'-nucleotidase in Dictyostelium (2002), Mech. Dev., 110, 237-239.
Organisms: Dictyostelium sp.
Source tissue: aggregation stage; fruit body (expression in the lower cup, the anterior like cells and the basal disc); enzyme activity in developmental stages of the organism: no activity in the vegetative amoeba, loe activity in mound stage, high activity in first finger stage, standing slug stage, moving slug stage and culmination stage; slug stage

Liu, X.W.; Sok, D.E. Oxidative inactivation of brain ecto-5'-nucleotidase by thiols/Fe2+ system (2000), Neurochem. Res., 25, 1475-1484.
Organisms: Bos taurus
Inhibitors (-): 2-mercaptoethanol; Cys-Gly; cysteamine; dithiothreitol; Fe2+ (oxidative inactivation in a Fe2+/GSH system may be related to the selective association of Fe2+ and thiols to the enzyme molecule); gamma-glutamylcysteine; GSH; L-cysteine; L-cysteine ethyl ester; N-acetylcysteine
Ki: 0.009 mM for L-cysteine ethyl ester (pH 7.4, 38°C); 0.041 mM for Cys-Gly (pH 7.4, 38°C); 0.09 mM for dithiothreitol (pH 7.4, 38°C); 0.32 mM for L-cysteine (pH 7.4, 38°C); 2.4 mM for cysteamine (pH 7.4, 38°C); 3.2 mM for N-acetylcysteine (pH 7.4, 38°C); 3.6 mM for GSH (pH 7.4, 38°C); 3.7 mM for gamma-glutamylcysteine (pH 7.4, 38°C); 13 mM for 2-mercaptoethanol (pH 7.4, 38°C)
Localisation: membrane
Source tissue: brain

Reilly, T.J.; Calcutt, M.J. The class C acid phosphatase of Helicobacter pylori is a 5' nucleotidase (2004), Protein Expr. Purif., 33, 48-56.
Organisms: Helicobacter pylori
Protein: hppA (Q6UC93) (ATCC strain 49503)
Substrates and products: 4-methylumbelliferyl phosphate + H2O -> 4-methylumbelliferol + phosphate; 4-nitrophenyl phosphate + H2O -> 4-nitrophenol + phosphate (about 55% of the activity with 4-methylumbelliferyl phosphate); 5'-AMP + H2O -> adenosine + phosphate (about 35% of the activity with 4-methylumbelliferyl phosphate); 5'-CMP + H2O -> cytidine + phosphate (about 30% of the activity with 4-methylumbelliferyl phosphate); 5'-GMP + H2O -> guanosine + phosphate (about 30% of the activity with 4-methylumbelliferyl phosphate); 5'-TMP + H2O -> thymidine + phosphate (about 15% of the activity with 4-methylumbelliferyl phosphate); 5'-UMP + H2O -> uridine + phosphate (about 30% of the activity with 4-methylumbelliferyl phosphate); alcohols do not function as phosphate acceptors and suggests that the enzyme lacks transphosphorylation activity
Metals and ions: Co2+ (restoration of activity after treatment with EDTA); Cu2+ (restoration of activity after treatment with EDTA); Mg2+ (restoration of activity after treatment with EDTA); Ni2+ (restoration of activity after treatment with EDTA)
Inhibitors (-): DTT (1 mM, about 45% inhibition); EDTA (restoration of activity by addition of divalent cations: Cu2+, Ni2+, Co2+ or Mg2+); HgCl2 (1 mM, about 20% inhibition); molybdate (1 mM, about 15% inhibition); PMSF (1 mM, about 40% inhibition); Tartrate (1 mM, about 50% inhibition); vanadate (1 mM, about 15% inhibition)
KM: 0.55 mM for 5'-GMP (pH 4.6, 37°C); 0.73 mM for 5'-TMP (pH 5.2, 37°C); 0.91 mM for 5'-UMP (pH 5.2, 37°C); 1.06 mM for 5'-AMP (pH 4.6, 37°C); 1.2 mM for 5'-CMP (pH 5.2, 37°C)
Specific activity: 0.179 µmol/min/mg
Localisation: membrane
Subunits: x * 24300, SDS-PAGE
Molecular weight: 24300 Da (x * 24300, SDS-PAGE); 72000 Da (gel filtration)
pH optimum: 4.6 (reaction with AMP or GMP); 5.2 (reaction with CMP, TMP, UMP, 4-methylumbelliferylphosphate or p-nitrophenyl phosphate)
Cloning: cloned into pET21b and overexpressed in Escherichia coli
Names used: class C acid phosphatase; hppA gene product

Kuznetsova, E.; Proudfoot, M.; Sanders, S.A.; Reinking, J.; Savchenko, A.; Arrowsmith, C.H.; Edwards, A.M.; Yakunin, A.F. Enzyme genomics: Application of general enzymatic screens to discover new enzymes (2005), FEMS Microbiol. Rev., 29, 263-279.
Organisms: Pseudomonas aeruginosa
Protein: PA0065 (Q9I767)
Substrates and products: 5'-IMP + H2O -> inosine + phosphate; 5'-UMP + H2O -> uridine + phosphate; p-nitrophenyl phosphate + H2O -> p-nitrophenol + phosphate
Metals and ions: Mn2+ (activates)
KM: 0.39 mM for 5'-UMP (+/- 0.02)
Specific activity: 3.14 µmol/min/mg (+/- 0.05, 5'-UMP)
pH optimum: 7.4
Stability: stable
Storage: 4°C, 5% glycerol, 0.5 M NaCl, pH 7.5, no loss in activity after several months

Proudfoot, M.; Kuznetsova, E.; Brown, G.; Rao, N.N.; Kitagawa, M.; Mori, H.; Savchenko, A.; Yakunin, A.F. General Enzymatic Screens Identify Three New Nucleotidases in Escherichia coli. Biochemical Characterization of SurE, YfbR, and Yjjg (2004), J. Biol. Chem., 279, 54687-54694.
Organisms: Escherichia coli
Protein: surE (P0A840), yfbR (P76491)
Substrates and products: (polyphosphate)n + H2O -> (polyphosphate)n-1 + phosphate; (polyphosphate)n + H2O -> (polyphosphate)(n-1) + phosphate; 3'-AMP + H2O -> adenosine + phosphate; 3'-CMP + H2O -> cytosine + phosphate; 4-nitrophenyl phosphate + H2O -> 4-nitrophenol + phosphate; 5'-AMP + H2O -> adenosine + phosphate; 5'-dAMP + H2O -> deoxyadenosine + phosphate; 5'-dCMP + H2O -> deoxycytidine + phosphate; 5'-dCMP + H2O -> 2'-deoxycytidine + phosphate; 5'-dGMP + H2O -> deoxyguanosine + phosphate; 5'-dIMP + H2O -> deoxyinosine + phosphate; 5'-dTMP + H2O -> deoxythymidine + phosphate; 5'-dUMP + H2O -> deoxyuridine + phosphate; 5'-GMP + H2O -> guanosine + phosphate; p-nitrophenyl phosphate + H2O -> p-nitrophenol + phosphate
Metals and ions: Co2+ (activates with 5'-dAMP, KD: 67.6 +/- 2.86 micorM); Co2+ (activates with p-nitrophenyl phosphate, KD: 537.7 +/- 19.7 microM); Co2+ (KD: 46.9 +/- 5.66 microM Co2+ with p-nitrophenyl phosphate, KD: 10.7 +/- 1.07 microM Co2+ with 5'-AMP); Mg2+ (KD: 224.7 +/- 35.1 microM Mg2+ with p-nitrophenyl phosphate, KD: 140.0 +/- 9.99 microM Mg2+ with 5'-AMP); Mn2+ (KD: 7.24 +/- 0.71 microM Mn2+ with p-nitrophenyl phosphate, KD: 2.23 +/- 0.14 micorM Mn2+ with 5'-AMP); Ni2+ (KD: 72.3 +/- 7.61 microM Ni2+ with p-nitrophenyl phosphate, KD: 29.4 +/- 3.69 microM Ni2+ with 5'-AMP)
Inhibitors (-): ADP; ATP; CTP; dATP; dCTP; dGTP; dTTP; GTP; ITP; TTP; UTP
Ki: 1.3 mM for ADP; 1.39 mM for dATP; 1.65 mM for ATP; 24.1 mM for ATP (with 3'-AMP as substrate)
KM: 0.008 mM for 5'-dTMP (+/- 0.0003); 0.012 mM for 5'-dAMP (+/- 0.001); 0.017 mM for 5'-dIMP (+/- 0.001); 0.02 mM for 5'-dUMP (+/- 0.001); 0.02 mM for (Polyphosphate)n (+/- 0.003); 0.036 mM for 5'-dCMP (+/- 0.002); 0.047 mM for 5'-dGMP (+/- 0.005); 0.1 mM for 3'-AMP (+/- 0.01); 0.26 mM for 5'-GMP (+/- 0.05); 0.28 mM for 5'-dGMP (+/- 0.04); 0.32 mM for 5'-AMP (+/- 0.04); 0.37 mM for 3'-CMP (+/- 0.08); 2.09 mM for 4-nitrophenyl phosphate (+/- 0.13); 2.49 mM for 4-nitrophenyl phosphate (+/- 0.4)
kcat: 0.05 s-1 for (Polyphosphate)n (+/- 0.005); 0.16 s-1 for 5'-dTMP (+/- 0.01); 0.2 s-1 for 5'-dGMP (+/- 0.01); 0.23 s-1 for 5'-dCMP (+/- 0.01); 0.23 s-1 for 5'-dUMP (+/- 0.01); 0.24 s-1 for 5'-dIMP (+/- 0.01); 0.3 s-1 for 5'-dAMP (+/- 0.01); 0.56 s-1 for p-nitrophenyl phosphate (+/- 0.01); 3.55 s-1 for 4-nitrophenyl phosphate (+/- 0.16); 4.9 s-1 for 5'-AMP (+/- 0.3); 5.93 s-1 for 3'-CMP (+/- 0.44); 8.04 s-1 for 5'-dGMP (+/- 0.39); 9.84 s-1 for 3'-AMP (+/- 0.37); 11 s-1 for 5'-GMP (+/- 0.87)
Specific activity: 0.1 µmol/min/mg (+/- 0.01, polyphosphate); 0.37 µmol/min/mg (+/- 0.01, 5'-dTMP); 0.46 µmol/min/mg (+/- 0.03, 5'-dGMP); 0.52 µmol/min/mg (+/- 0.02, 5'-dCMP); 0.54 µmol/min/mg (+/- 0.02, 5'-dUMP); 0.56 µmol/min/mg (+/- 0.01, 5'-dIMP); 0.71 µmol/min/mg (+/- 0.02, 5'-dAMP); 1.32 µmol/min/mg (+/- 0.02, p-nitrophenyl phosphate); 7.24 µmol/min/mg (+/- 0.34, p-nitrophenyl phosphate); 10 µmol/min/mg (+/- 0.61, 5'-AMP); 12.1 µmol/min/mg (+/- 0.90, 3'-CMP); 16.4 µmol/min/mg (+/- 0.80, 5'-dGMP); 20.1 µmol/min/mg (+/- 0.76, 3'-AMP); 22.4 µmol/min/mg (+/- 1.78, 5'-GMP)
Subunits: monomer (in solution); oligomer (at least four identical subunits in solution); oligomer (three or more subunits in solution)
pH optimum: 7; 8
Stability: stable
Storage: 4°C, 5% glycerol, 0.5 M NaCl, pH 7.5, no loss in activity after several months

Wu, J.Z.; Larson, G.; Walker, H.; Shim, J.H.; Hong, Z. Phosphorylation of ribavirin and viramidine by adenosine kinase and cytosolic 5'-nucleotidase II: Implications for ribavirin metabolism in erythrocytes (2005), Antimicrob. Agents Chemother., 49, 2164-2171.
Organisms: Homo sapiens
Protein: NT5C2 (P49902) (isoform cytosolic 5'-nucleotidase II, expression in Escherichia coli)
Substrates and products: inosine + 5'-IMP -> 5'-IMP + inosine; ribavirin + 5'-IMP -> ? (better substrate than viramidine); viramidine + 5'-IMP -> ? (worse substrate than ribavirin)
Activators (+): 2,3-bisphosphoglycerate; ATP
KM: Km-value for viramidine is above 0.5 mM; 0.024 mM for ribavirin (presence of 2 mM ATP, phosphate-buffered saline, pH 7.4); 0.047 mM for ribavirin (presence of 0.4 mM 2,3-bisphosphoglycerate, Tris-buffer, pH 7.4); 0.088 mM for ribavirin (presence of 0.4 mM 2,3-bisphosphoglycerate, phosphate-buffered saline, pH 7.4); 0.095 mM for ribavirin (presence of 2 mM ATP, Tris-buffer, pH 7.4); 1.8 mM for Inosine (presence of 0.4 mM 2,3-bisphosphoglycerate, Tris-buffer, pH 7.4); 2.17 mM for Inosine (presence of 2 mM ATP, Tris-buffer, pH 7.4)
kcat: 0.023 s-1 for ribavirin (presence of 2 mM ATP, phosphate-buffered saline, pH 7.4); 0.027 s-1 for ribavirin (presence of 0.4 mM 2,3-bisphosphoglycerate, Tris-buffer, pH 7.4); 0.067 s-1 for ribavirin (presence of 0.4 mM 2,3-bisphosphoglycerate, PBS-buffer, pH 7.4); 0.15 s-1 for ribavirin (presence of 2 mM ATP, Tris-buffer, pH 7.4); 19 s-1 for Inosine (presence of 0.4 mM 2,3-bisphosphoglycerate, Tris-buffer, pH 7.4); 22 s-1 for Inosine (presence of 2 mM ATP, Tris-buffer, pH 7.4)
Source tissue: placenta
Purification: recombinant enzyme

Tkacz-Stachowska, K.; Lechward, K.; Skladanowski, A.C. Isolation and characterization of pigeon breast muscle cytosolic 5'-nucleotidase-I (cN-I) (2005), Acta Biochim. Pol., 52, 789-796.
Organisms: Columba livia
Protein: isoform cN-I
Substrates and products: 5'-AMP + H2O -> adenosine + phosphate (absence of ADP, 60% loss of activity); 5'-dAMP + H2O -> deoxyadenosine + phosphate (presence of ADP, 66% of the activity with 5-AMP); 5'-dCMP + H2O -> deoxycytidine + phosphate (presence of ADP, 16% of the activity with 5-AMP); 5'-dIMP + H2O -> deoxyinosine + phosphate (presence of ADP, 38% of the activity with 5-AMP)
Activators (+): ADP (strong, allosteric activiator)
Inhibitors (-): phosphate
KM: 0.04 mM for 5'-dCMP (37°C, pH 7.0, presence of 1 mM ADP); 0.29 mM for 5'-AMP (37°C, pH 7.0, presence of 1 mM ADP); 0.75 mM for 5'-dCMP (37°C, pH 7.0); 1.67 mM for 5'-IMP (37°C, pH 7.0, presence of 1 mM ADP); 1.85 mM for 5'-AMP (37°C, pH 7.0); 2-3 mM for 5'-dAMP (37°C, pH 7.0); 5.2 mM for 5'-dAMP (37°C, pH 7.0, presence of 1 mM ADP); 10.8 mM for 5'-IMP (37°C, pH 7.0)
Specific activity: 4.33 µmol/min/mg (37°C, pH 7.0)
Localisation: cytosol
Source tissue: muscle (breast muscle)
Subunits: x * 43000, SDS-PAGE
Molecular weight: 43000 Da (x * 43000, SDS-PAGE)

Vekaria, R.M.; Shirley, D.G.; Sevigny, J.; Unwin, R.J. Immunolocalization of ectonucleotidases along the rat nephron (2006), Am. J. Physiol., 290, F550-F560.
Organisms: Rattus norvegicus
Protein: ecto-5-nucleotidase isoform
Source tissue: kidney (prominent expression of enzyme in proximal tubulte segments); nephron (ectonucleotidases are differentially expressed along the nephron)

Schultz-Heienbrok, R.; Maier, T.; Strater, N. A large hinge bending domain rotation is necessary for the catalytic function of Escherichia coli 5'-nucleotidase (2005), Biochemistry, 44, 2244-2252.
Organisms: Escherichia coli
Protein: ushA (P07024)
Substrates and products: 5'-AMP + H2O -> adenosine + phosphate; p-nitrophenyl phosphate + H2O -> p-nitrophenol + phosphate
Metals and ions: CoCl2 (added to all kinetic measurements)
Activators (+): dithiothreitol (mutant P90C/L424C, 2fold activation, mutant S228C/P513C, 250fold activation)
Inhibitors (-): 5'-AMP; no substrate inhibition by p-nitrophenyl phosphate
Ki: 6 mM for 5'-AMP (mutant P90C/L424C, pH 7.5, 25°C); 23 mM for 5'-AMP (wild-type, pH 7.5, 25°C)
KM: 0.011 mM for 5'-AMP (mutant P90C/L424C, pH 7.5, 25°C); 0.074 mM for 5'-AMP (wild-type, pH 7.5, 25°C); 4.741 mM for p-nitrophenyl phosphate (wild-type-type, pH 7.5, 25°C); 5.355 mM for p-nitrophenyl phosphate (mutant P90C/L424C, pH 7.5, 25°C)
kcat: 60 s-1 for p-nitrophenyl phosphate (wild-type-type, pH 7.5, 25°C); 313 s-1 for 5'-AMP (mutant P90C/L424C, pH 7.5, 25°C); 350 s-1 for p-nitrophenyl phosphate (mutant P90C/L424C, pH 7.5, 25°C); 750 s-1 for 5'-AMP (wild-type, pH 7.5, 25°C)
Variants: P90C/L424C (enzyme variant that can adopt a closed and a half open conformation, active in oxidized state); S228C/P513C (enzyme variant trapped in open conformation, almost inactive, but up to 250fold activation by reduction of disulfide bridge)